A drug group

## Class
  Transporter inhibitor

This drug group is ABCB11 inhibitor.
KEGG drug group DG02882

## Members
  Fluvastatin
  D07983  Fluvastatin (INN)
  D00892  Fluvastatin sodium (JAN/USP)  <JP/US>
  Conjugated estrogen
  D04070  Estrogens, conjugated (JAN/USP)  <JP/US>
  D05987  Synthetic conjugated estrogens, B (USAN)
